# TCP8 regulon

Organism: Arabidopsis thaliana
Source: AGRIS AtRegNet

Targets (1):
- AT4G28370, RING/U-box superfamily protein: direct, Taylor-Teeples et al. 2014, PMID 25533953

Regulator gene: AT1G58100, TCP family transcription factor
